D-myo-inositol (1,4,5)-trisphosphate biosynthesis

Organism: Arabidopsis thaliana
Source: AraCyc PMN 17

Reactions in order:
1. a CDP-diacylglycerol + myo-inositol => a 1-phosphatidyl-1D-myo-inositol + CMP + H+ (EC 2.7.8.11; 2.7.8.11-RXN)
   enzyme: CDP-diacylglycerol--inositol 3-phosphatidyltransferase, encoded by AT4G38570
2. a 1-phosphatidyl-1D-myo-inositol + ATP => a 1-phosphatidyl-1D-myo-inositol 4-phosphate + ADP + H+ (EC 2.7.1.67; 1-PHOSPHATIDYLINOSITOL-KINASE-RXN)
   enzyme: 1-phosphatidylinositol 4-kinase, encoded by AT5G24240, AT3G43950, AT1G26270, AT1G27570, AT1G67635, AT1G27535, PI4K ALPHA (AT1G49340), AT3G56600, AT5G64070, AT2G40850, AT1G64460, AT2G46500, AT1G51040, AT5G09350, AT2G03890, AT1G13640
3. a 1-phosphatidyl-1D-myo-inositol 4-phosphate + ATP => a 1-phosphatidyl-1D-myo-inositol 4,5-bisphosphate + ADP + H+ (EC 2.7.1.68; 2.7.1.68-RXN)
   enzyme: 1-phosphatidylinositol-4-phosphate 5-kinase, encoded by AT1G77660, AT3G09920, AT1G01460, AT3G56960, AT1G10900, AT2G35170, AT1G21980, AT1G60890, AT1G21920, PIPK10 (AT4G01190), AT4G17080, AT1G77740, PIP5K3 (AT2G26420), AT2G41210, AT3G07960
4. a 1-phosphatidyl-1D-myo-inositol 5-phosphate + ATP => a 1-phosphatidyl-1D-myo-inositol 4,5-bisphosphate + ADP + H+ (EC 2.7.1.149; 2.7.1.149-RXN)
   no enzyme is linked to this step in the database
5. a 1-phosphatidyl-1D-myo-inositol 4,5-bisphosphate + H2O => a 1,2-diacyl-sn-glycerol + D-myo-inositol (1,4,5)-trisphosphate + H+ (EC 3.1.4.11; 3.1.4.11-RXN)
   enzyme: phospholipase C, encoded by AtPLC2, AtPLC1
   enzyme: phosphoinositide phospholipase C, encoded by AT5G58700, AT2G40116, AT5G58690, AT4G38530, AT4G34930, AT3G55940, AT3G47290, AT3G47220
   enzyme: phosphatidylinositol 4,5-bisphosphate lipase C, gene not recorded; activated by Ca2+, Mg2+; inhibited by Mn2+; evidence: PMID 1310875. Note: A phospholipase C was partially purified from highly purified wheat plasma membranes. The wheat phospholipase C acts on both phosphatidylinositol 4,5-bisphosphate, PI(4,5)P2, and phosphatidylinositol 4-phosphate (PI4P). The specific activities towards PI(4,5)P2 and PI4P were 10 umol/min/mg and 5 umol/min/mg, respectively. Phosphatidylinositol was not accepted as a substrate. The enzyme had an absolute requirement of Ca2+ for basal activity with both substrates. Mg2+ further enhanced the enzyme activities.
   follows step 3

Genes (49): PIS2, AT5G24240, AT3G43950, AT1G26270, AT1G27570, AT1G67635, AT1G27535, ATPI4K ALPHA, AT3G56600, PI-4KBETA1, PI4K GAMMA 1, AT1G64460, PI4K GAMMA 4, AT1G51040, PI-4KBETA2, PI4K GAMMA 7, AT1G13640, AT1G77660, PIP5K9, PIPK11, PIP5K4, AT1G10900, AT2G35170, PIP5K1, AT1G60890, AT1G21920, PIPK10, AT4G17080, PIP5K2, PIP5K3, PIP5K5, PIP5K6, PLC2, PLC4, AT2G40116, PLC5, PLC1, AtPLC1, AT4G34930, AT3G55940, PLC8, PLC9, PIS1, AT4G11030, LACS3, LACS4, AT4G38690, AT4G34920, AT1G13680

Identifier: PWY-6351
Pathway class: Cyclitol Biosynthesis
Linked pathways: myo-inositol -> myo-inositol biosynthesis
References: PMID 6605482, 164246, 9367159, 12897244, 4301226, 18341203

Summary:
Supporting evidence for this pathway in Arabidopsis thaliana col: This pathway is on the list of Accept-If-Predicted Pathways (AIPP) generated for the COMET project, which includes pathways that are present widely throughout the plant kingdom. The AIPP list contains pathways that are automatically accepted if they are predicted for any plant species database. However, AIPP pathways are not automatically imported into databases if they are not predicted by the Pathologic program. Summary from MetaCyc: General Background myo-Inositol-containing phospholipids play an important role in the control of cellular functions within eukaryotic cells, being part of the intracellular signal transductions pathways from various regulators, including hormones, neurotransmitters, growth factors, and serum [PMID 164246]. When these regulators interact with their receptors in cell membranes, they induce the hydrolysis of certain phosphoinositides to produce second messenger molecules. A particularly important reaction is the cleavage of 1-phosphatidyl-1D-myo-inositol 4,5-bisphosphate, which produces two important secondary messaengers. One of the cleavage products, D-myo-inositol (1,4,5)-trisphosphate, mobilizes Ca2+ ions from intracellular vesicular stores [PMID 6605482, 6146314] while the other product, 1,2-diacyl-sn-glycerol, activates protein kinase C [PMID 438153, 6232463], resulting in a variety of biochemical and pharmacological responses. The second messengers derived from inositol phospholipids are crucial for initiation of cellular activation, proliferation, differentiation and apoptosis. Variability in the sensitivity of individual receptors to D-myo-inositol (1,4,5)-trisphosphate is a key factor that determines whether transient fluxes of Ca2+ release are destined to remain a localized phenomenon, or instead are recruited to produce calcium waves that sweep across the cell. About This Pathway Phosphatidylinositol is synthesized from CDP-diacylglycerol and myo-inositol by phosphatidylinositol synthase. This compound can be phosphorylated by several kinases. In this pathway, it is converted by phosphatidylinositol 4-kinase enzymes to phosphatidylinositol 4-phosphate, which is phosphorylated again by phosphatidylinositol-4-phosphate 5-kinases to form phosphatidylinositol 4,5-bisphosphate. Even though it has been shown that phosphatidylinositol 4,5-bisphosphate is also synthesized from phosphatidylinositol 5-phosphate [PMID 9367159], it is generally accepted that the majority of the phosphatidylinositol 4,5-bisphosphate in mammalian cells comes from phosphatidylinositol 4-phosphate phosphorylation [PMID 12897244]. The last step in this pathway, which is the most important, is catalyzed by phospholipase C enzymes. These enzymes, acting in response to receptor activation, cleave phosphatidylinositol-4,5-bisphosphate to 1,2-diacylglycerol (DAG) and D-myo-inositol (1,4,5)-trisphosphate (IP3). This signal transduction pathway is common to all eukaryotes, and these enzymes are found from yeast to mammals [PMID 4301226]. However, while yeast only have one or two isoform for each enzyme, mammals have very many isoforms (not all of which are presented here) that are expressed in different tissues and under different circumstances. The presence of so many isoforms enables the transducton of multiple signals without interference in complex networks of signaling cascades that are not yet well understood [PMID 18341203]. For example, humans have at least four isoforms of phosphatidylinositol 4-kinase, four isoforms of phosphatidylinositol-4-phosphate 5-kinase, and eleven isoforms of phospholipase C enzymes that belong to at least six distinct classes [PMID 11395409, 12117804, 17895620].
